Myristic acid (cpd03847) in ModelSEED biochemistry

formula C14H27O2, charge -1, mass 227.0; SMILES CCCCCCCCCCCCCC(=O)[O-]; InChIKey TUNFSRHWOTWDNC-UHFFFAOYSA-M

Synonyms: 1-tetradecanecarboxylate; CH3-[CH2]12-COO(-); Tetradecanoate; Tetradecanoic acid; myristate; n-tetradecan-1-oate; n-tetradecoate; tetradecanoate

KEGG C06424; MetaCyc CPD-7836; ChEBI 30807; BiGG ttdca

Formed in:
- 12 NADPH + Acetyl-CoA + 17 H+ + 6 Malonyl-CoA => 5 H2O + 12 NADP + 7 CoA + 6 CO2 + Myristic acid (rxn05744)
- H2O + Myristoyl-ACP <=> H+ + Myristic acid + ACP (rxn08434, EC 3.1.2.14)
- H2O + Myristoyl-CoA => CoA + H+ + Myristic acid (rxn08441, EC 3.1.2.2)
- H2O + 1-tetradecanoyl-sn-glycerol 3-phosphate => H+ + Glycerol-3-phosphate + Myristic acid (rxn08797, EC 3.1.1.5)
- H2O + 1-Acyl-sn-glycero-3-phosphoethanolamine tetradecanoyl <=> H+ + Glycerophosphoethanolamine + Myristic acid (rxn08804, EC 3.1.1.5)
- H2O + 1-Acyl-sn-glycero-3-phosphoglycerol tetradecanoyl <=> H+ + Glycerophosphoglycerol + Myristic acid (rxn08811, EC 3.1.1.5)
- H2O + 2-tetradecanoyl-sn-glycerol 3-phosphate <=> 2 H+ + Glycerol-3-phosphate + Myristic acid (rxn08818, EC 3.1.1.5)
- H2O + 2-Acyl-sn-glycero-3-phosphoethanolamine tetradecanoyl <=> H+ + Glycerophosphoethanolamine + Myristic acid (rxn08839, EC 3.1.1.5)
- H2O + 2-Acyl-sn-glycero-3-phosphoglycerol tetradecanoyl <=> H+ + Glycerophosphoglycerol + Myristic acid (rxn08846, EC 3.1.1.5)
- H2O + 1,2-ditetradecanoyl-sn-glycerol 3-phosphate <=> H+ + Myristic acid + 2-tetradecanoyl-sn-glycerol 3-phosphate (rxn09124, EC 3.1.1.32)
- H2O + phosphatidylethanolamine ditetradecanoyl <=> H+ + Myristic acid + 2-Acyl-sn-glycero-3-phosphoethanolamine tetradecanoyl (rxn09131, EC 3.1.1.32)
- H2O + Phosphatidylglycerol ditetradecanoyl <=> H+ + Myristic acid + 2-Acyl-sn-glycero-3-phosphoglycerol tetradecanoyl (rxn09138, EC 3.1.1.32)
- H2O + 1,2-ditetradecanoyl-sn-glycerol 3-phosphate <=> 2 H+ + Myristic acid + 1-tetradecanoyl-sn-glycerol 3-phosphate (rxn09145, EC 3.1.1.4)
- H2O + phosphatidylethanolamine ditetradecanoyl <=> H+ + Myristic acid + 1-Acyl-sn-glycero-3-phosphoethanolamine tetradecanoyl (rxn09152, EC 3.1.1.4)
- H2O + Phosphatidylglycerol ditetradecanoyl <=> H+ + Myristic acid + 1-Acyl-sn-glycero-3-phosphoglycerol tetradecanoyl (rxn09159, EC 3.1.1.4)
- Myristic acid [inside] <=> Myristic acid [outside] (rxn09331)
- 2 NADPH + 3 H+ + Malonyl-CoA + ddca => H2O + 2 NADP + CoA + CO2 + Myristic acid (rxn09437)
- H2O + NAD + tetradecanal => NADH + 2 H+ + Myristic acid (rxn09960, EC 1.2.1.5)
- H2O + Lecithin <=> H+ + 0.36 Palmitate + 0.02 Myristic acid + 0.07 hexadecenoate + 0.5 octadecenoate + 0.05 tetradecenoate + acyl-glycerophosphocholine (rxn10079)
- H2O + Phospatidylglycerol (Ecoli) <=> H+ + 0.36 Palmitate + 0.02 Myristic acid + 0.07 hexadecenoate + 0.5 octadecenoate + 0.05 tetradecenoate + acyl-glycerophosphoglycerol (rxn10080)
- H2O + Phosphatidylethanolamine (Ecoli) <=> H+ + 0.36 Palmitate + 0.02 Myristic acid + 0.07 hexadecenoate + 0.5 octadecenoate + 0.05 tetradecenoate + acyl-glycerophosphoethanolamine (rxn10081)
- H2O + acyl-glycerophosphoglycerol <=> H+ + 0.36 Palmitate + Glycerophosphoglycerol + 0.02 Myristic acid + 0.07 hexadecenoate + 0.5 octadecenoate + 0.05 tetradecenoate (rxn10082)
- H2O + acyl-glycerophosphoethanolamine <=> H+ + 0.36 Palmitate + Glycerophosphoethanolamine + 0.02 Myristic acid + 0.07 hexadecenoate + 0.5 octadecenoate + 0.05 tetradecenoate (rxn10083)
- H2O + acyl-glycerophosphocholine <=> H+ + 0.36 Palmitate + Glycerophosphocholine + 0.02 Myristic acid + 0.07 hexadecenoate + 0.5 octadecenoate + 0.05 tetradecenoate (rxn10084)
- H+ [outside] + Myristic acid [outside] <=> H+ [inside] + Myristic acid [inside] (rxn10163)
- H+ [outside] + Myristic acid [third compartment] <=> H+ [inside] + Myristic acid [inside] (rxn12387)
- H2O + 0.01 episterol ester, yeast-specific <=> H+ + 0.02 Palmitate + 0.03 ocdca + 0.015 Myristic acid + 0.01 Episterol + 0.655 hexadecenoate + 0.01 hexacosanoate + 0.27 octadecenoate (rxn13255)
- H2O + 0.01 ergosterol-ester <=> 0.02 Palmitate + 0.03 ocdca + 0.01 Ergosterol + 0.015 Myristic acid + 0.655 hexadecenoate + 0.01 hexacosanoate + 0.27 octadecenoate (rxn13258)
- H2O + 0.01 fecosterol ester, yeast-specific <=> H+ + 0.02 Palmitate + 0.03 ocdca + 0.01 Fecosterol + 0.015 Myristic acid + 0.655 hexadecenoate + 0.01 hexacosanoate + 0.27 octadecenoate (rxn13288)
- H2O + 0.01 lanosterol ester, yeast-specific <=> H+ + 0.02 Palmitate + 0.03 ocdca + 0.01 Lanosterol + 0.015 Myristic acid + 0.655 hexadecenoate + 0.01 hexacosanoate + 0.27 octadecenoate (rxn13336)
- H2O + 0.005 1-Phosphatidyl-myo-inositol <=> 0.27 Palmitate + 0.5 sn-glycero-3-Phospho-1-inositol + 0.05 ocdca + 0.02 Decanoate + 0.06 ddca + 0.1 Myristic acid + 0.17 hexadecenoate + 0.24 octadecenoate + 0.09 octadecadienoate (n-C18:2) (rxn13381)
- H2O + 0.005 Lecithin <=> 0.27 Palmitate + 0.5 Glycerophosphocholine + 0.05 ocdca + 0.02 Decanoate + 0.06 ddca + 0.1 Myristic acid + 0.17 hexadecenoate + 0.24 octadecenoate + 0.09 octadecadienoate (n-C18:2) (rxn13382)
- H2O + 0.01 Triglyceride <=> 0.27 Palmitate + 0.05 ocdca + 0.02 Decanoate + 0.06 ddca + 0.1 Myristic acid + 0.01 1,2-Diacylglycerol, yeast-specific + 0.17 hexadecenoate + 0.24 octadecenoate + 0.09 octadecadienoate (n-C18:2) (rxn13401)
- H2O + 0.01 zymosterol ester, yeast-specific <=> H+ + 0.02 Palmitate + 0.03 ocdca + 0.01 Zymosterol + 0.015 Myristic acid + 0.655 hexadecenoate + 0.01 hexacosanoate + 0.27 octadecenoate (rxn13417)
- H2O + Myristoyl-ACPs <=> H+ + Myristic acid + ACP (rxn21082, EC 3.1.2.14)
- H2O + 0.005 Lecithin <=> H+ + 0.27 Palmitate + 0.5 Glycerophosphocholine + 0.05 ocdca + 0.02 Decanoate + 0.06 ddca + 0.1 Myristic acid + 0.17 hexadecenoate + 0.24 octadecenoate + 0.09 octadecynoate (rxn30421)
- H2O + 0.02 acyl-glycerolphosphoglycerol (S. typhimurium) <=> H+ + 0.69 Palmitate + 0.02 ocdca + Glycerophosphoglycerol + 0.13 Myristic acid + 0.04 hexadecenoate + 0.03 octadecenoate + 0.03 octadecynoate + 0.06 Octadecatetraenoic acid (n-C18:4) (rxn30489)
- H2O + 0.02 acyl-glycerophosphoethanolamine (S. typhimurium) <=> H+ + 0.69 Palmitate + Glycerophosphoethanolamine + 0.02 ocdca + 0.13 Myristic acid + 0.04 hexadecenoate + 0.03 octadecenoate + 0.03 octadecynoate + 0.06 Octadecatetraenoic acid (n-C18:4) (rxn30490)
- H2O + 0.02 Phosphatidylglycerol (S. typhimurium) <=> H+ + 0.69 Palmitate + 0.02 ocdca + 0.13 Myristic acid + 0.04 hexadecenoate + 0.03 octadecenoate + 0.03 octadecynoate + 0.02 acyl-glycerolphosphoglycerol (S. typhimurium) + 0.06 Octadecatetraenoic acid (n-C18:4) (rxn30517)
- H2O + 0.02 Phosphatidylethanolamine (S. typhimurium) <=> H+ + 0.69 Palmitate + 0.02 ocdca + 0.13 Myristic acid + 0.04 hexadecenoate + 0.03 octadecenoate + 0.03 octadecynoate + 0.02 acyl-glycerophosphoethanolamine (S. typhimurium) + 0.06 Octadecatetraenoic acid (n-C18:4) (rxn30518)
- H2O + NADP + tetradecanal => NADPH + 2 H+ + Myristic acid (rxn36531, EC 1.2.1.5)
- H2O + myristoylated pyoverdine intermediate <=> H+ + Myristic acid + pyoverdine biosynthetic intermediate (rxn40989)
- H2O + 1-monomyristin => H+ + Glycerol + Myristic acid (rxn51211)
- H2O + tritetradecanoylglycerol => H+ + Myristic acid + 2,3-ditetradecanoyl-sn-glycerol (rxn51215)
- H2O + N-(Tetradecanoyl)-sphing-4-enine <=> Sphingoid + Myristic acid (rxn51360)
- H2O + 1-tetradecanoylglycerol => H+ + Glycerol + Myristic acid (rxn51896)
- H2O + N-tetradecanoylethanolamine <=> Aminoethanol + Myristic acid (rxn52088)
- H2O + a tetradecanoate ester <=> Alcohol + H+ + Myristic acid (rxn52459)
- H2O + 1-tetradecanoyl-2-(9Z,12Z-octadecadienoyl)-sn-glycero-3-phosphocholine => H+ + Myristic acid + 2-(9Z,12Z-octadecadienoyl)-sn-glycero-3-phosphocholine (rxn53691)
- H2O + 1-tetradecanoyl-2-(5Z,8Z,11Z,14Z-eicosatetraenoyl)-sn-glycero-3-phosphocholine => H+ + Myristic acid + 2-(5Z,8Z,11Z,14Z)-eicosatetraenoyl-sn-glycero-3-phosphocholine (rxn53693)
- H2O + 1-tetradecanoyl-2-(4Z,7Z,10Z,13Z,16Z,19Z-docosahexaenoyl)-sn-glycero-3-phosphocholine => H+ + Myristic acid + 2-(4Z,7Z,10Z,13Z,16Z,19Z-docosahexaenoyl)-sn-glycero-3-phosphocholine (rxn53694)
- H2O + dimyristoylphosphatidylcholine => H+ + Myristic acid + 2-tetradecanoyl-sn-glycero-3-phosphocholine (rxn53695)
- H2O + dimyristoylphosphatidylcholine => H+ + Myristic acid + 1-14:0-2-lysophosphatidylcholine (rxn53704)
- H2O + 1-octadecanoyl-2-tetradecanoyl-sn-glycero-3-phosphocholine => H+ + Myristic acid + 1-18:0-lysoPC (rxn53710)
- H2O + Myristamide => NH3 + Myristic acid (rxn55373)
- H2O + myristoylated pyoverdine intermediate <=> Myristic acid + ferribactin (rxn58214)
Consumed in:
- ATP + CoA + Myristic acid <=> PPi + AMP + Myristoyl-CoA (rxn05736, EC 6.2.1.3)
- ATP + Myristic acid + 2-Acyl-sn-glycero-3-phosphoethanolamine tetradecanoyl <=> PPi + AMP + phosphatidylethanolamine ditetradecanoyl (rxn07947, EC 2.3.1.40)
- ATP + Myristic acid + 2-Acyl-sn-glycero-3-phosphoglycerol tetradecanoyl <=> PPi + AMP + Phosphatidylglycerol ditetradecanoyl (rxn07961, EC 2.3.1.40)
- ATP + Myristic acid + ACP <=> PPi + AMP + Myristoyl-ACP (rxn08014, EC 6.2.1.20)
- ATP [inside] + CoA [inside] + H+ [inside] + Myristic acid [outside] <=> PPi [inside] + AMP [inside] + H+ [outside] + Myristoyl-CoA [inside] (rxn08450, EC 6.2.1.3)
- 2 NADPH + 3 H+ + Malonyl-CoA + Myristic acid <=> H2O + 2 NADP + CoA + CO2 + Palmitate (rxn09433)
- 6 H2O + ATP + 6 NAD + 7 CoA + 6 FAD + Myristic acid <=> 6 NADH + PPi + AMP + 7 Acetyl-CoA + 6 H+ + 6 FADH2 (rxn10105)
- 3 NADPH + O2 + 4 H+ + Malonyl-CoA + Myristic acid <=> 3 H2O + 3 NADP + CoA + CO2 + hexadecenoate (rxn10665)
- Glycerol-3-phosphate + 0.024 Palmitate + 0.116 ocdca + 0.004 Myristic acid + 0.013 fa1 + 0.15 fa11 + 0.35 fa12 + 0.169 fa3 + 0.792 fa4 + 0.033 fa6 + 0.186 Fatty Acid (Anteiso-C19:0) + 0.063 Fatty Acid (C20:0) <=> 0.02 phosphatidate (Saureus) (rxn10872)
- Myristic acid [inside] <=> myristic [outside] (rxn11323)
- 0.28 Palmitate + 0.09 Oleate + 0.056 Myristic acid + 0.574 cis-hexadec-7-enoate <=> 0.2556 generic fatty acid chain for free molecules (mass) (rxn12304)
- 0.717 Palmitate + 0.149 Oleate + 0.06 ocdca + 0.022 Myristic acid + 0.052 cis-hexadec-7-enoate <=> generic fatty acid chain of triacylglycerol (rxn12344)
- 6 H2O + ATP + 6 NAD + 7 CoA + Myristic acid + 6 Ubiquinone-8 => 6 NADH + PPi + AMP + 7 Acetyl-CoA + 6 H+ + 6 Ubiquinol-8 (rxn13697)
- ATP [inside] + CoA [inside] + Myristic acid [outside] <=> PPi [inside] + AMP [inside] + Myristoyl-CoA [inside] (rxn13828)
- ATP + Myristic acid + ACP <=> PPi + AMP + Myristoyl-ACPs (rxn34741, EC 6.2.1.20)
- O2 + Myristic acid + Reduced flavoprotein (cytochrome P-450) <=> H2O + Oxidized flavoprotein (cytochrome P-450) + omega hydroxy tetradecanoate (n-C14:0) (rxn34749)
- O2 + Myristic acid + reduced [NADPH--hemoprotein reductase] <=> H2O + H+ + 14-hydroxytetradecanoate + oxidized [NADPH--hemoprotein reductase] (rxn51122)
- ATP + H+ + Myristic acid <=> PPi + tetradecanoyl-AMP (rxn51777)
- H2O2 + Myristic acid => H2O + (3R)-hydroxytetradecanoate (rxn52202)
- H2O2 + Myristic acid => H2O + (2R)-hydroxytetradecanoate (rxn52203)
- H2O2 + Myristic acid => H2O + 2S-Hydroxytetradecanoate (rxn52204)
- O2 + Myristic acid + reduced [NADPH--hemoprotein reductase] <=> H2O + H+ + 13-hydroxytetradecanoate + oxidized [NADPH--hemoprotein reductase] (rxn52887)
- ATP [inside] + CoA [inside] + H+ [outside] + Myristic acid [outside] <=> PPi [inside] + AMP [inside] + H+ [inside] + Myristoyl-CoA [inside] (rxn53206)
- O2 + Myristic acid => (2R)-2-hydroperoxytetradecanoate (rxn55547)
- O2 + Myristic acid + reduced [NADPH--hemoprotein reductase] <=> H2O + H+ + 12-hydroxytetradecanoate + oxidized [NADPH--hemoprotein reductase] (rxn56188)
- O2 + Myristic acid + reduced [NADPH--hemoprotein reductase] <=> H2O + H+ + 10-hydroxytetradecanoate + oxidized [NADPH--hemoprotein reductase] (rxn56189)
- O2 + Myristic acid + reduced [NADPH--hemoprotein reductase] <=> H2O + H+ + 11-hydroxytetradecanoate + oxidized [NADPH--hemoprotein reductase] (rxn56190)
- O2 + Myristic acid + reduced [NADPH--hemoprotein reductase] <=> H2O + H+ + 9-hydroxytetradecanoate + oxidized [NADPH--hemoprotein reductase] (rxn56198)